Pathway figure: Endocannabinoid signaling in striatal neurons
Paper: Neural Mechanisms Underlying Repetitive Behaviors in Rodent Models of Autism Spectrum Disorders. Tanya Gandhi, et al. Front Cell Neurosci. 2020;14:592710. PMC7840495, F4

Caption: Endocannabinoid signaling in striatal neurons. DGLα synthesizes 2-AG in the postsynaptic neuron. Postsynaptic 2-AG activates presynaptic cannabinoid-1 receptor (CB1R). The activated CB1 receptor via feedback inhibition leads to suppression of glutamate release at MSN synapses, thereby relieving repetitive behavior. However, mice with knockout of DGLα exhibit decreased striatal 2-AG levels, resulting in unrestricted synaptic glutamate release via an absence of feedback inhibition, thereby leading to elevated grooming behavior in mice. Impaired endocannabinoid signaling is involved in the alteration of striatal activity, contributing to the development of repetitive behavior. CB1R, cannabinoid type 1 receptor; DGLα, diacylglycerol lipase alpha; 2-AG, 2-arachidonoyl glycerol; dMSN, direct pathway medium spiny neurons.
